A human disease entry

Genes
- RIN2 (Ras and Rab interactor 2)

Name of this disease: Macrocephaly, alopecia, cutis laxa, and scoliosis
KEGG disease H00906
Also called: MACS syndrome
Category: Congenital malformation

Macrocephaly, alopecia, cutis laxa, and scoliosis is an autosomal-recessive disorder related to the cutis laxa group of inherited disorders associated with macrocephaly, sparse hair, redundant skin, hyperlaxity of joints, gingival hypertrophy, retrognathia with abnormal skull morphology, and severe scoliosis. Homozygous mutations in RIN2, a protein that is involved in the regulation of endocytosis, have been reported.

Classification
- Human diseases in ICD-11 classification > 20 Developmental anomalies > Multiple developmental anomalies or syndromes > LD28  Syndromes with connective tissue involvement as a major feature

Cross-references
- ICD-11: LD28.2
- MeSH: C567770
- OMIM: 613075

References
- Basel-Vanagaite L et al. RIN2 deficiency results in macrocephaly, alopecia, cutis laxa, and scoliosis: MACS syndrome. Am J Hum Genet 85:254-63 (2009) doi:10.1016/j.ajhg.2009.07.001
- Syx D et al. The RIN2 syndrome: a new autosomal recessive connective tissue disorder caused by deficiency of Ras and Rab interactor 2 (RIN2). Hum Genet 128:79-88 (2010) doi:10.1007/s00439-010-0829-0
